Organism: Plasmodium falciparum 3D7
Source: Malaria Parasite Metabolic Pathways (MPMP)

Roles in the map and the genes that fill them:
- Acetate-CoA ligase (EC 6.2.1.1): PF3D7_0627800 (acetyl-CoA synthetase)
- Acetoacetyl-CoA reductase (EC 1.1.1.36): PF3D7_0626100 (oxidoreductase, short-chain dehydrogenase family, putative)
- Acetyl CoA transporter: PF3D7_1036800 (acetyl-CoA transporter, putative, ACT)
- Acetyl-CoA C-acetyltransferase (EC 2.3.1.9): PF3D7_1450900 (acetyl-CoA acetyltransferase, putative)
- Aspartate transaminase (EC 2.6.1.1): PF3D7_0204500 (aspartate transaminase)
- Carbonic anhydrase (EC 4.2.1.1): PF3D7_1140000 (carbonic anhydrase)
- Citrate (si)-synthase (EC 2.3.3.1): PF3D7_0609200 (citrate synthase-like protein, putative)
- Dihydrolipoamide S-acetyltransferase (EC 2.3.1.12): PF3D7_1020800 (dihydrolipoamide acyltransferase component E2)
- Dihydrolipoyl dehydrogenase (EC 1.8.1.4): PF3D7_0815900 (dihydrolipoyl dehydrogenase, apicoplast)
- Malate dehydrogenase (EC 1.1.1.37): PF3D7_0618500 (malate dehydrogenase)
- PEP carboxykinase (EC 4.1.1.49): PF3D7_1342800 (phosphoenolpyruvate carboxykinase)
- PEP carboxylase (EC 4.1.1.31): PF3D7_1426700 (phosphoenolpyruvate carboxylase)
- PEP/Pi translocator: PF3D7_0530200 (phosphoenolpyruvate/phosphate translocator, PPT)
- peptide a-N-acetyltransferase (EC 2.3.1.88): PF3D7_0805400 (acetyltransferase, putative); PF3D7_1003300 (N-terminal acetyltransferase A complex catalytic subunit ARD1, putative)
- Pyruvate dehydrogenase (EC 1.2.4.1): PF3D7_1124500 (pyruvate dehydrogenase E1 component subunit alpha); PF3D7_1446400 (pyruvate dehydrogenase E1 component subunit beta)
- Pyruvate kinase (EC 2.7.1.40): PF3D7_1037100 (pyruvate kinase 2, pyrkii)

Pathway name: Pyruvate metabolism

Category: Biochemistry > Carbohydrates
